psilocybin (Psilocybe cubensis)
GO-CAM causal activity model. Organism: Psilocybe cubensis.
Gene products: psiD, psiH, psiK, psiM

Activities:
1. L-tryptophan decarboxylase activity, enabled by psiD [PMID 28763571]
   L-tryptophan => tryptamine [PMID 28763571]
   part of: psilocybin biosynthetic process [PMID 28763571]

2. tryptamine 4-monooxygenase activity, enabled by psiH [PMID 28763571]
   tryptamine => 4-hydroxytryptamine [PMID 28763571]
   part of: psilocybin biosynthetic process [PMID 28763571]

3. 4-hydroxytryptamine kinase activity, enabled by psiK [PMID 28763571]
   4-hydroxytryptamine => norbaeocystin(1-) [PMID 28763571]
   part of: psilocybin biosynthetic process [PMID 28763571]

4. 4-hydroxytryptamine 4-phosphate methyltransferase activity, enabled by psiM [PMID 28763571]
   norbaeocystin(1-) => psilocybin [PMID 28763571]
   part of: psilocybin biosynthetic process [PMID 28763571]